# Ptgfr, prostaglandin F receptor (Rattus norvegicus)

Lipid-related gene in the LIPID MAPS Proteome Database (LMP012540). Gene ID 25652. UniProt P43118.

Synonyms: PF2AR;
Alternate names: prostaglandin F2-alpha receptor; PGF receptor; PGF2 alpha receptor; PGF2-alpha receptor; prostanoid FP receptor;
Map Location: 2q45
Summary: receptor for prostaglandin F2; activation induces signaling via increased intracellular calcium [RGD, Feb 2006]
Function: Receptor for prostaglandin F2-alpha (PGF2-alpha). The activity of this receptor is mediated by G proteins which activate a phosphatidylinositol-calcium second messenger system. Initiates luteolysis in the corpus luteum.
Similarity: Belongs to the G-protein coupled receptor 1 family
Subcellular Location: Cell membrane; Multi-pass membrane protein.
Tissue Specificity: Highest expression in pregnant ovary. Also found in a low extent in the kidney. In the brain, expressed in astrocytes and oligodendrocytes, and meningeal fibroblasts, but not in migroglia cells.
KEGG pathways: Calcium signaling pathway; Neuroactive ligand-receptor interaction
Reactome pathways: Class A/1 (Rhodopsin-like receptors); Eicosanoid ligand-binding receptors; G alpha (q) signalling events; Gastrin-CREB signalling pathway via PKC and MAPK; GPCR downstream signaling; GPCR ligand binding; Prostanoid ligand receptors; Signaling by GPCR; Signal Transduction
GO function: prostaglandin F receptor activity (IEA)
GO process: calcium-mediated signaling using intracellular calcium source (IEA); negative regulation of apoptotic process (IEA); response to lipopolysaccharide (IEA)
GO component: cytoplasm (IEA); extracellular region (IEA); integral component of membrane (IEA); plasma membrane (IEA)
Domains: G protein-coupled receptor, rhodopsin-like; GPCR, rhodopsin-like, 7TM; Prostaglandin F receptor; Prostanoid receptor